Pathway: glycogen biosynthesis
Organism: Mycobacterium bovis (strain BCG / Tokyo 172 / ATCC 35737 / TMC 1019)

Class: Glycan biosynthesis

Member: Glucose-1-phosphate adenylyltransferase, gene glgC (JTY_1248), UniProt C1AMK7, EC 2.7.7.27
  alpha-D-glucose 1-phosphate + ATP + H(+) = ADP-alpha-D-glucose + diphosphate [RHEA:12120]
  Evidence for the pathway: by sequence model
Member: Maltokinase, gene mak (JTY_0131), UniProt C1AJF3, EC 2.7.1.175
  D-maltose + ATP = alpha-maltose 1-phosphate + ADP + H(+) [RHEA:31915]
